# SRSF11
Type: protein
Organism: Homo sapiens
Identifier: Q05519
Protein name: Serine/arginine-rich splicing factor 11

Targets:
- SRSF11 stabilizes APOE by post transcriptional regulation. PMID 31269452
- SRSF11 stabilizes LRP8 by post transcriptional regulation. PMID 31269452